MNXR165109: reaction in the MetaNetX namespace

Reaction: isovaleronitrile + a reduced flavin + O2 = an oxidized flavin + (S)-4-hydroxy-3-methylbutanenitrile + H2O
Not balanced or not checked.
Compounds:
- isovaleronitrile (MNXM168035; chebi:180667), C5H9N, charge 0, SMILES CC(C)CC#N
- a reduced flavin (MNXM728238; chebi:62787), C12H11N4O2*, charge 0, SMILES [*]N1C2=CC(C)=C(C)C=C2NC2=C1NC(=O)NC2=O
- O2 (MNXM735438; chebi:15379), O2, charge 0, SMILES O=O
- an oxidized flavin (MNXM729100; chebi:60531), C12H8N4O2*, charge -1, SMILES [*]N1C2=CC(C)=C(C)C=C2N=C2C(=O)[N-]C(=O)N=C21
- (S)-4-hydroxy-3-methylbutanenitrile (MNXM819522; metacycM:CPD-22482), C5H9NO, charge 0, SMILES C[C@H](CO)CC#N
- H2O (WATER; mnx:WATER), H2O, charge 0, SMILES [H]O[H]

The same reaction in each source database:
- MetaCyc RXN-20862: isovaleronitrile + a reduced [NADPH-hemoprotein reductase] + dioxygen => (S)-4-hydroxy-3-methylbutanenitrile + an oxidized [NADPH-hemoprotein reductase] + H2O
